A KEGG ortholog group

Pathways
Hedgehog signaling pathway (map04340)

Diseases
Holoprosencephaly (H00267)

This ortholog is cell adhesion molecule-related/down-regulated by oncogenes.
KEGG ortholog K20033
Symbol: CDON, CDO

Genes in model organisms
Homo sapiens (human): CDON
Mus musculus (house mouse): Cdon
Rattus norvegicus (rat): Cdon
Danio rerio (zebrafish): cdon

References
Kang JS et al. CDO, a robo-related cell surface protein that mediates myogenic differentiation. J Cell Biol 143:403-13 (1998) PMID:9786951
